Automatic matches of the figure's words to Homo sapiens gene names (unchecked): HIF1A, SLC2A1, HK2, CSF1, CCL22, TNF, BMI1, E2F1, HECTD3, CD4, VCAM1, ICAM1

Caption: The roles of IKKα in the tumour microenvironment. IKKα influences several different pathways and cell types within the tumour microenvironment. In IKKα-deficient lung tumours, HIF-1α levels increase, enhancing tumour growth under hypoxic conditions. Additionally, low levels of IKKα in lung tumour cells promote the infiltration of monocyte-derived macrophages and Treg generation, resulting in a highly immunosuppressive TME. In prostate cancer, infiltrating B cells promote the activation of IKKα, which enhances the E2F1-dependent expression of cell proliferation genes. Activation of IKKα in endothelial cells promotes the expression of cell adhesion proteins, enabling attachment of cancer cells and promoting metastasis
Paper: The roles of IKKα in normal physiology and cancer. Simoni Besta, et al. Cell Commun Signal. 2026;24(NA). PMC13227634, F4
Pathway figure: Roles of IKKA in the tumour microenvironment
